Pathway figure: Proposed generalized model for differential induction of apoptosis by p53 and p73 under DNA-damage versus metabolic stress
Paper: AMPK couples p73 with p53 in cell fate decision. Y Adamovich, et al. Cell Death Differ. 2014 Sep;21(9):1451-1459. PMC4131177, F7
Automatic matches of the figure's words to Homo sapiens gene names (unchecked): TP73, PRKAG3, PRKAG2, PRKAB2, TP53, PRKAB1, PRKAG1, PRKAA2, PRKAA1

Caption: Proposed generalized model for differential induction of apoptosis by p53 and p73 under DNA-damage versus metabolic stress. In response to DNA damage, p73 can activate the apoptotic pathway in the absence of p53, and thus backup p53 function (diamond pattern). In contrast, the apoptotic response under metabolic stress requires the presence of p53, and p73 serves to support its function (C1-FFL)
